iCstrKCNa01FB23 (BioModels MODEL2304270005): Chloroalkane and chloroalkene degradation
Organism: Corynebacterium striatum
1 reaction and 2 genes.

1. Aldehyde dehydrogenase  formaldehyde  NAD, EC 1.2.1.46
   Formaldehyde + H2O + NAD+ → Formate + 2 H+ + NADH  (cytosol)
   Genes: WP_086891518 or WP_086892196
   Rhea 16425, 16426; KEGG R00604; MetaNetX MNXR651

Genes: WP_086891518, WP_086892196